Organism: Homo sapiens
Source: CORUM
Cell line: SKW 6.4 cells
Purification: anti bait coimmunoprecipitation
Reference: PMID 18635548

Subunits (4):
- CASP8 (caspase 8): Caspase-8
- CFLAR (CASP8 and FADD like apoptosis regulator): CASP8 and FADD-like apoptosis regulator
- FADD (Fas associated via death domain): FAS-associated death domain protein
- FAS (Fas cell surface death receptor): Tumor necrosis factor receptor superfamily member 6

Complex: DISC complex (FAS, FADD, CASP8, CFLAR), membrane-associated, CD95L induced
The CD95 DISC is formed within seconds after CD95 stimulation, followed by caspase-8 activation at the DISC complex.
Synonyms: Death induced signaling complex (DISC)
Functions: apoptotic signaling pathway
